MNXR119034: reaction in the MetaNetX namespace

Reaction: octanoyl-CoA + [pyruvate dehydrogenase E2 lipoyl-carrier protein]-L-lysine = a [pyruvate dehydrogenase E2 protein] N6-octanoyl-L-lysine + H(+) + CoA
Mass and charge balanced.
Compounds:
- octanoyl-CoA (MNXM1093479; chebi:57386), C29H46N7O17P3S, charge -4, SMILES CCCCCCCC(=O)SCCNC(=O)CCNC(=O)[C@H](O)C(C)(C)COP(=O)([O-])OP(=O)([O-])OC[C@H]1O[C@@H](N2C=NC3=C2N=CN=C3N)[C@H](O)[C@@H]1OP(=O)([O-])[O-]
- [pyruvate dehydrogenase E2 lipoyl-carrier protein]-L-lysine (MNXM148692; metacycM:pyruvate-dehydrogenase-E2-lipoyl-carrier), C7H15N2O*2, charge 1, SMILES [*]CC(=O)C(CCCC[NH3+])N[*]
- a [pyruvate dehydrogenase E2 protein] N6-octanoyl-L-lysine (MNXM147959; metacycM:a-pyruvate-dehydrogenase-E2-protein-Nsup), C15H28N2O2*2, charge 0, SMILES [*]CC(=O)C(CCCCNC(=O)CCCCCCC)N[*]
- H(+) (MNXM1; mnx:PROTON), H, charge 1, SMILES [H+]
- CoA (MNXM727276; chebi:57287), C21H32N7O16P3S, charge -4, SMILES CC(C)(COP(=O)([O-])OP(=O)([O-])OC[C@H]1O[C@@H](N2C=NC3=C2N=CN=C3N)[C@H](O)[C@@H]1OP(=O)([O-])[O-])[C@@H](O)C(=O)NCCC(=O)NCCS
EC numbers: 2.3.1

The same reaction in each source database:
- MetaCyc RXN-14955: octanoyl-CoA + [pyruvate dehydrogenase E2 lipoyl-carrier protein]-L-lysine => a [pyruvate dehydrogenase E2 protein] N6-octanoyl-L-lysine + coenzyme A + H+
- ModelSEED rxn48124: Octanoyl-CoA + pyruvate-dehydrogenase-E2-lipoyl-carrier = CoA + H+ + a-pyruvate-dehydrogenase-E2-protein-Nsup
